A compound

## Properties
* Formula: C88H95Cl2N9O33
* Exact mass: 1875.5409
* Mol weight: 1877.64

The compound described above: Teicoplanin A2-1
KEGG compound C13587
Also called: Teichomycin A2 factor 1

## Cross-references
* CAS: 91032-34-7
* PubChem: 853949
* ChEBI: 34995
* NIKKAJI: J332.124J
